TCR signaling in naïve CD8+ T cells
Signed pathway graph from NCI-PID. Organism: Homo sapiens.

GTP activates or gives rise to (+) RAP1A/GTP; GDP; RAS family/GTP
PI-4-5-P2 activates or gives rise to (+) IP3; DAG; PI-3-4-5-P3
IP3 activates or gives rise to (+) Ca2+
PTPRC activates or gives rise to (+) FYN; LCK
RAP1A/GDP activates or gives rise to (+) GDP; RAP1A/GTP
RAS family/GDP activates or gives rise to (+) GDP; RAS family/GTP
L-type voltage-dependent calcium channel activates or gives rise to (+) Ca2+
TCR/CD3/MHC I/CD8 is a complex of CD8 heterodimer, peptide-MHC class I, Monovalent TCR/CD3
TCR/CD3/MHC I/CD8 activates transcription of (+) PRF1
DAG activates or gives rise to (+) PRKCQ; RASGRP1; PRKCE; RASGRP2; PRKCB; PRKCA
PRKCA activates or gives rise to (+) IKK complex
PRKCB activates or gives rise to (+) IKK complex
PRKCE activates or gives rise to (+) IKK complex
B7 family/CD28 is a complex of B7 family, CD28
B7 family/CD28 activates or gives rise to (+) B7 family/CD28; PI3K Class IA
B7 family/CD28 activates transcription of (+) PRF1
PRF1 promotes (+) cytotoxic T cell degranulation (process)
TCR/CD3/MHC I/CD8/LCK/ZAP-70 is a complex of B7 family/CD28, ZAP70, TCR/CD3/MHC I/CD8/LCK
TCR/CD3/MHC I/CD8/LCK/ZAP-70 activates or gives rise to (+) LAT; GRAP2/SLP76; PRKCQ; VAV1; SHC
GRB2/SOS1/SHC is a complex of GRB2/SOS1, SHC
GRB2/SOS1/SHC activates or gives rise to (+) RAS family/GTP
TCR/CD3/MHC I/CD8/LCK/ZAP-70/CBL/ubiquitin is a complex of CBL, TCR/CD3/MHC I/CD8/LCK/ZAP-70
TCR/CD3/MHC I/CD8/LCK/ZAP-70/CBL/ubiquitin promotes (+) receptor internalization (process)
GRAP2/SLP76 activates or gives rise to (+) GRAP2/SLP76
LAT activates or gives rise to (+) LAT
LAT/GRAP2/SLP76 is a complex of GRAP2/SLP76, LAT
LAT/GRAP2/SLP76/VAV1 is a complex of LAT/GRAP2/SLP76, VAV1
LAT/GRAP2/SLP76/VAV1/PLCgamma1 is a complex of PLCG1, LAT/GRAP2/SLP76/VAV1
LAT/GRAP2/SLP76/VAV1/PLCgamma1 activates or gives rise to (+) DAG
TCR/CD3/MHC I/CD8/LCK is a complex of B7 family/CD28, LCK, TCR/CD3/MHC I/CD8
TCR/CD3/MHC I/CD8/LCK activates or gives rise to (+) B7 family/CD28; PTPN6
PTPN6 activates or gives rise to (+) FYN; LCK
LAT/GRAP2/SLP76/VAV1/PI3K Class IA is a complex of TCR/CD3/MHC I/CD8/LCK, LAT/GRAP2/SLP76/VAV1, PI3K Class IA
LAT/GRAP2/SLP76/VAV1/PI3K Class IA activates or gives rise to (+) PRKCQ; PI-3-4-5-P3
PI-3-4-5-P3 activates or gives rise to (+) AKT1; PDPK1
PDPK1 activates or gives rise to (+) AKT1
AKT1 promotes (+) regulation of survival gene product expression (process)
COT/AKT1 is a complex of AKT1, MAP3K8
COT/AKT1 activates or gives rise to (+) NIK
PDK1/CARD11/BCL10/MALT1 is a complex of MALT1, BCL10, CARD11, PDPK1
PDK1/CARD11/BCL10/MALT1/TRAF6 is a complex of TRAF6, PDK1/CARD11/BCL10/MALT1
PDK1/CARD11/BCL10/MALT1/TRAF6 activates or gives rise to (+) IKBKG
PRKCQ activates or gives rise to (+) RASGRP1
PDK1/PKC theta is a complex of PRKCQ, PDPK1
PDK1/PKC theta activates or gives rise to (+) IKK complex
RASGRP1 activates or gives rise to (+) GDP
CSK is released or formed from CSK/PAG1
CSK/PAG1 is a complex of PAG1, CSK
CSK/PAG1 activates or gives rise to (+) LCK; FYN
TCR/CD3/MHC I/CD8/Fyn is a complex of FYN, TCR/CD3/MHC I/CD8
PAG1 is released or formed from TCR/CD3/MHC I/CD8/LCK/ZAP-70, CSK/PAG1
ORAI1 activates or gives rise to (+) Ca2+
Ca2+ activates or gives rise to (+) RASGRP2
Ca2+ inhibits (-) STIM1; TRPV6
TRPV6 activates or gives rise to (+) Ca2+
STIM1 activates or gives rise to (+) ORAI1
RASGRP2 activates or gives rise to (+) RAP1A/GTP
RAP1A/GTP/RAPL is a complex of RASSF5, RAP1A/GTP
RAP1A/GTP/RAPL promotes (+) integrin-mediated signaling pathway (process)

Genes (37): AKT1, BCL10, CARD11, CBL, CD28, CSK, FYN, GRAP2, GRB2, IKBKG, LAT, LCK, MALT1, MAP3K8, ORAI1, PAG1, PDK1, PDPK1, PLCG1, PRF1, PRKCA, PRKCB, PRKCE, PRKCQ, PTPN6, PTPRC, RAP1A, RASGRP1, RASGRP2, RASSF5, SHC1, SOS1, STIM1, TRAF6, TRPV6, VAV1, ZAP70